ADSCs/ADSCs-exosomes mediates a multidimensional network of mechanisms for IRI repair
Mechanistic insights into adipose-derived stem cells and exosomes in ischemia-reperfusion injury repair: from shared pathways to organ-specific therapeutics. Jiaqian Si, et al. Front Cell Dev Biol. 2025;13(NA). PMC12226585, F1

ADSCs/ADSCs-exosomes mediates a multidimensional network of mechanisms for IRI repair. (A) ADSCs/ADSCs-exosomes mainly act on four major pathways: the Wnt/β-catenin signaling pathway is a key regulator that promotes cell proliferation and tissue regeneration; the NF-κB signaling pathway is a key mediator that inhibits inflammatory responses; the STAT3 signaling pathway is a key factor that enhances the ability of neovascularization; the NRF2 signaling pathwayis an important target for anti-oxidative stress. The four core intervention directions of ADSCs therapy: anti-inflammation, anti-oxidation, anti-apoptosis and pro-regeneration. (B) ADSCs/ADSCs-exosomes have different core intervention strategies for different organs: heart - macrophage polarization, liver - mitochondrial dynamics, brain - iron death blockade, kidney - pathological fibrosis process blockade

Candidate Homo sapiens genes, from OCR of the figure and alias matching: CTNNB1, STAT3, ICAM1, BAX, HGF, PCNA, NQO1, MPO, FGF21
